Nol8 (MGI:MGI:1918180)
GO-CAM causal activity model. Organism: Mus musculus.

Annotated activities:
- Nol8 acts causally upstream of or within cellular response to leukemia inhibitory factor [expression pattern: PMID 20439489]